Organism: Homo sapiens
Source: Surfaceome, subclasses

Members (18):
- GRIA1, GRIA2, GRIA3, GRIA4, GRID1, GRID2, GRIK1, GRIK2, GRIK3, GRIK4, GRIK5, GRIN1, GRIN2A, GRIN2B, GRIN2C, GRIN2D, GRIN3A, GRIN3B

Category: Channels;Glutamate;Ligand_gated_ion_channels